Lsm5: innate immunity interactions
Curated in InnateDB. Organism: Mus musculus.

- Eed physically associates with Lsm5 (physical association). coimmunoprecipitation, stem cell, embryo, PMID 24457600